Organism: Homo sapiens
Source: UniProt tissue, tissue

Members (4):
1. TOP2A, TOP2B, WDR77, ZFP42

Category: Seminomas